Non-canonical wingless/int-1 signaling pathway
Aberrant regulation of Wnt signaling in hepatocellular carcinoma. Li-Juan Liu, et al. World J Gastroenterol. 2016 Sep 7;22(33):7486-7499. PMC5011664, Figure 2

Non-canonical wingless/int-1 signaling pathway. Non-canonical Wnt pathways are mediated by several possible mechanisms which are independent of the CTNNB1-TCF/LEF transcriptional function, including: (1) Wnt/PCP pathway; (2) Wnt/Ca2+ pathway; (3) Wnt/RTK pathway; (4) Wnt/CSNK1E/Rap1 pathway; (5) Wnt/cAMP/PKA pathway; (6) Wnt/DVL/aPKC pathway; (7) Wnt/GSK3β/MT pathway; (8) Wnt/MTOR pathway; and (9) Wnt/FYN/STAT3 pathway. Lines ending with arrows or bars indicate activating or inhibitory effects respectively. Wnt: Wingless/int-1; CTNNB1: Catenin beta 1; TCF/LEF: T-cell-specific transcription factor/lymphoid enhancer binding factor; PCP: Planar cell polarity; RTK: Receptor tyrosine kinases; CSNK1E: Casein kinase I epsilon; cAMP: Cyclic adenosine monophosphate; PKA: Protein kinase A; DVL: Disheveled; aPKC: Atypical protein kinase C; GSK3β: GSK3B, glycogen synthase kinase 3 beta; MTOR: Mechanistic target of rapamycin; FYN: FYN proto-oncogene, Src family tyrosine kinase; STAT3: Signal transducer and activator of transcription 3.

Automatic matches of the figure's words to Homo sapiens gene names (unchecked): FYN, ROR2, RYK, SRC, RHOA, TSC2, MTOR, ATF2, HT
